MNXR158730: Acyl Coenzyme A:Cholesterol O-Acyltransferase

Reaction: Cholesterol-Ester-13-Octade + CoA = cholesterol + (13Z)-octadecenoyl-CoA(4-)
Not balanced or not checked.
Compounds:
- Cholesterol-Ester-13-Octade (MNXM1092243; biggM:M01464)
- CoA (MNXM727276; chebi:57287), C21H32N7O16P3S, charge -4, SMILES CC(C)(COP(=O)([O-])OP(=O)([O-])OC[C@H]1O[C@@H](N2C=NC3=C2N=CN=C3N)[C@H](O)[C@@H]1OP(=O)([O-])[O-])[C@@H](O)C(=O)NCCC(=O)NCCS
- cholesterol (MNXM726122; chebi:16113), C27H46O, charge 0, SMILES CC(C)CCC[C@@H](C)[C@H]1CC[C@H]2[C@@H]3CC=C4C[C@@H](O)CC[C@]4(C)[C@H]3CC[C@]12C
- (13Z)-octadecenoyl-CoA(4-) (MNXM744513; chebi:232446), C39H64N7O17P3S, charge -4, SMILES CCCC/C=C\CCCCCCCCCCCC(=O)SCCNC(=O)CCNC(=O)[C@H](O)C(C)(C)COP(=O)([O-])OP(=O)([O-])OC[C@H]1O[C@@H](N2C=NC3=C2N=CN=C3N)[C@H](O)[C@@H]1OP(=O)([O-])[O-]

The same reaction in each source database:
- BiGG HMR_3639 (Acyl Coenzyme A:Cholesterol O-Acyltransferase): Coenzyme A + Cholesterol-Ester-13-Octade = Chsterol c + 13Z-Octadecenoyl Coenzyme A
